The Herpes Simplex Virus Membrane Fusion Complex (HSV-MFC) Family (TC 1.G.10)
============================================================

Transporter Classification Database family. Class 1: Channels/Pores; subclass 1.G: Viral Fusion Pores.

Members of class III of viral fusion proteins share common structural features and molecular architecture, although they belong to evolutionary distant viruses and carry no sequence homology (Backovic and Jardetzky, 2011). Based of the experimentally determined three-dimensional structures of their ectodomains, glycoprotein B (gB) of herpesviruses, G protein of rhabdoviruses and glycoprotein 64 (gp64) of baculoviruses have been identified as class III fusion proteins. The structures are proposed to represent post-fusion conformations, and they reveal trimeric, elongated, rod-like molecules, with each protomer being composed of five domains. Sequences which interact with target membranes and form the fusion peptides are located in two loops found at one end of the molecule. Class III fusion proteins are embedded in the viral envelope with the principal function of catalyzing fusion of the viral and cellular membranes. G protein is the only class III fusion protein for which structures of both pre- and post-fusion states have been determined, shedding light on the mechanism involved in the conformational change and membrane fusion (Backovic and Jardetzky, 2011). Herpes Simplex Virus-1 (HSV1) uses four viral surface glycoproteins (gB, gD, gH and gL) to effect membrane fusion. Following gD binding to one of its entry receptors, membrane fusion is mediated by gB and the heterodimer gH/gL (Reske et al., 2007). gHL counterparts are involved in the fusion process of all other members of the herpesvirus family (Browne, 2009).